# Eutypine
KEGG compound C08448
Also called: 4-Hydroxy-3-(3-methyl-3-butene-1-ynyl)benzaldehyde

## Properties
* Formula: C12H10O2
* Exact mass: 186.0681
* Mol weight: 186.2066

## Cross-references
* CAS: 121007-17-8
* PubChem: 10641
* KNApSAcK: C00001282
* NIKKAJI: J391.841F
